Organism: Homo sapiens
Source: scConnect, family

Members (2):
RAPGEF3, RAPGEF4

Category: Exchange protein activated by cyclic AMP (EPACs)